Reaction: diphosphate (MNXM11) + AMP (MNXM728294) + L-Valyl-tRNA(Val) (MNXM741266) = L-valine (MNXM199) + ATP (MNXM3) + a tRNAVal (MNXM90885)
Not balanced or not checked.

The same reaction in each source database:
- BiGG: AMP C10H12N5O7P + Diphosphate + L-Valyl-tRNA(Val) = ATP C10H12N5O13P3 + TRNA(Val) + L-Valine
- BiGG: AMP C10H12N5O7P + H+ + Diphosphate + L-Valyl-tRNA(Val) = ATP C10H12N5O13P3 + TRNA(Val) + L-Valine

Names: Valine---tRNA ligase, chloroplast; Valyl-tRNA synthetase; Valyl tRNA synthetase; Valyl tRNA synthetase mitochondrial; valine--tRNA ligase
EC numbers: 6.1.1.9 (valine--tRNA ligase)
Source identifiers: BiGG VALTLh, BiGG VALTRS, BiGG VALTRS_1, BiGG VALTRSm
MetaNetX MNXR146736
